MNXR155470: 2, 3-Dihydro-1H-Indole-5, 6-Dione Glutathione Conjugation

Reaction: glutathione (MNXM490899) + dopaminechrome (MNXM744408) = 4-S-Glutathionyl-5,6-Dihydroxyindoline (MNXM744448)
Mass and charge balanced.
Compounds:
- glutathione (MNXM490899; chebi:57925), C10H16N3O6S, charge -1, SMILES [NH3+][C@@H](CCC(=O)N[C@@H](CS)C(=O)NCC(=O)[O-])C(=O)[O-]
- dopaminechrome (MNXM744408; chebi:189002), C8H7NO2, charge 0, SMILES O=C1C=C2CCNC2=CC1=O
- 4-S-Glutathionyl-5,6-Dihydroxyindoline (MNXM744448; biggM:4glu56dihdind), C18H23N4O8S, charge -1, SMILES N[C@@H](CCC(=O)N[C@@H](CSC1=C2CCNC2=CC(O)=C1O)C(=O)NCC(=O)[O-])C(=O)O

The same reaction in each source database:
- BiGG DACGST (2, 3-Dihydro-1H-Indole-5, 6-Dione Glutathione Conjugation): 4-S-Glutathionyl-5,6-Dihydroxyindoline = Reduced glutathione + 2,3-Dihydro-1H-Indole-5,6-Dione
- VMH DACGST: Reduced glutathione + 2,3-Dihydro-1H-Indole-5,6-Dione => 4-S-Glutathionyl-5,6-Dihydroxyindoline
